Chinese Herbal Extracts Exert Neuroprotective Effect in Alzheimer’s Disease Mouse Through the Dopaminergic Synapse/Apoptosis Signaling Pathway
Chinese Herbal Extracts Exert Neuroprotective Effect in Alzheimer’s Disease Mouse Through the Dopaminergic Synapse/Apoptosis Signaling Pathway. Qianqian Huang, et al. Front Pharmacol. 2022;13:817213. PMC8918930, F8

The network model was constructed to elucidate the biological interpretations of hub proteins in the core network. Functional protein–protein interaction (PPI) network of the 135 proteins between control and model group was constructed. Top 35 nodes ranked by MCC. The node fill colour bar represent up-regulated (red) or down-regulated (green). The node text colour bar represents the p-value.

Text mining of the figure suggests these Homo sapiens genes: GNAI2, GNG4, PRKACA, RHOG, PPP3CC, PPP2CA, GSK3B, POLR2G, SNRPF, U2AF2, PPIF, SF3B4, SART1, MAGOH, PRPF4, PHF5A, BCL2, BECN1, MRPL16, PSMC6, RPL19, NEMF, ERMN
Text mining of the figure suggests these Mus musculus genes: Gnai2, Gng4, Prkaca, Rhog, Ppp3cc, Ppp2ca, Gsk3b, Polr2g, Snrpf, U2af2, Ppif, Sf3b4, Sart1, Magoh, Prpf4, Phf5a, Bcl2, Becn1, Mrpl16, Rab7, Psmc6, Rpl19, Nemf, Ermn
